Compound: Swainsonine
KEGG compound C10173

## Properties
Formula: C8H15NO3
Exact mass: 173.1052
Mol weight: 173.21

## Reactions
1-Indolizidinone <=> Swainsonine (R08416)

## Pathways
Tropane, piperidine and pyridine alkaloid biosynthesis (map00960)
Biosynthesis of alkaloids derived from ornithine, lysine and nicotinic acid (map01064)

## Classification
Phytochemical compounds > Alkaloids > Alkaloids derived from lysine > Indolizidine alkaloids
Secondary metabolites in pathway maps [br08011.html] > Biosynthetic pathways and modules of secondary metabolites

## Cross-references
CAS: 72741-87-8
PubChem: 12359
ChEBI: 9367
KNApSAcK: C00002075
PDB-CCD: SWA[PDBj]
J-GLOBAL: J12.698E
